# Polystyrene
KEGG compound C19506

Properties:
* Formula: (C8H8)n

Comment:
* polymer of Styrene

Cross-references:
* CAS: 9003-53-6
* PubChem: 124490178
